Glyoxylate and dicarboxylate metabolism in Pseudomonas putida
Subsystem of Nogales2020 - Genome-scale metabolic network of Pseudomonas putida (iJN1462) (BioModels BIOMD0000001093), a genome-scale metabolic model of Pseudomonas putida. It holds 27 reactions and 47 genes.
The model assigns no subsystems; reactions are grouped by the KEGG pathway of their KEGG reaction, so a group may be only a fragment of its pathway.

1. Catalase, EC 1.11.1.21, 1.11.1.6
   2 Hydrogen peroxide -> 2 H2O + O2  (cytosol)
   Genes: katE or katG

2. Formyltetrahydrofolate deformylase, EC 3.5.1.10
   10-Formyltetrahydrofolate + H2O -> Formate + H+ + 5,6,7,8-Tetrahydrofolate  (cytosol)
   Genes: purU-I or purU-II or purU-III

3. Formate dehydrogenase, EC 1.2.1.2
   Formate + Nicotinamide adenine dinucleotide -> CO2 + Nicotinamide adenine dinucleotide - reduced  (cytosol)
   Genes: (PP_2183 and PP_2184 and PP_2185 and PP_2186) or (fdoG and fdoH and fdoI and fdhE)

4. Glycine hydroxymethyltransferase, reversible, EC 2.1.2.1
   L-Serine + 5,6,7,8-Tetrahydrofolate -> Glycine + H2O + 5,10-Methylenetetrahydrofolate  (cytosol)
   Genes: glyA-II or glyA-I

5. Glycine Cleavage System, EC 1.4.4.2, 1.8.1.4, 2.1.2.10
   Glycine + Nicotinamide adenine dinucleotide + 5,6,7,8-Tetrahydrofolate -> CO2 + 5,10-Methylenetetrahydrofolate + Nicotinamide adenine dinucleotide - reduced + Ammonium  (cytosol)
   Genes: (gcvH-II and gcvP-II and gcvT-II and lpdG) or (gcvH-I and gcvP-I and gcvT-I and lpdG)

6. Glycolaldehyde dehydrogenase, EC 1.2.1.21
   Glycolaldehyde + H2O + Nicotinamide adenine dinucleotide -> Glycolate + 2 H+ + Nicotinamide adenine dinucleotide - reduced  (cytosol)
   Genes: aldB-II or aldB-I

7. Glycolate oxidase, EC 1.1.3.15
   Glycolate + O2 -> Glyoxylate + Hydrogen peroxide  (cytosol)
   Genes: glcD and glcE and glcF

8. Glyoxalate carboligase, EC 4.1.1.47
   2 Glyoxylate + H+ -> 2-Hydroxy-3-oxopropanoate + CO2  (cytosol)
   Genes: gcl

9. Hydroxypyruvate isomerase, EC 5.3.1.22
   Hydroxypyruvate <-> 2-Hydroxy-3-oxopropanoate  (cytosol)
   Genes: hyi

10. Tartronate semialdehyde reductase, EC 1.1.1.60
   2-Hydroxy-3-oxopropanoate + H+ + Nicotinamide adenine dinucleotide - reduced <-> (R)-Glycerate + Nicotinamide adenine dinucleotide  (cytosol)
   Genes: glxR

11. Glycerate kinase, EC 2.7.1.31
   ATP + (R)-Glycerate -> 3-Phospho-D-glycerate + ADP + H+  (cytosol)
   Genes: garK

12. Hydroxypyruvate reductase (NADH), EC 1.1.1.26, 1.1.1.29, 1.1.1.81
   H+ + Hydroxypyruvate + Nicotinamide adenine dinucleotide - reduced <-> (R)-Glycerate + Nicotinamide adenine dinucleotide  (cytosol)
   Genes: hprA

13. Glyoxylate dehydrogenase, EC 1.2.3.5
   Glyoxylate + H2O + O2 -> Hydrogen peroxide + H+ + Oxalate  (cytosol)

14. Glycolate dehydrogenase (NAD), EC 1.1.1.79, 1.1.1.26, 1.1.1.29
   Glyoxylate + H+ + Nicotinamide adenine dinucleotide - reduced -> Glycolate + Nicotinamide adenine dinucleotide  (cytosol)
   Genes: hprA

15. Glycolate dehydrogenase (NADP), EC 1.1.1.79
   Glyoxylate + H+ + Nicotinamide adenine dinucleotide phosphate - reduced -> Glycolate + Nicotinamide adenine dinucleotide phosphate  (cytosol)
   Genes: ttuD

16. Malate synthase, EC 2.3.3.9
   Acetyl-CoA + Glyoxylate + H2O -> Coenzyme A + H+ + L-Malate  (cytosol)
   Genes: glcB

17. Malate dehydrogenase, EC 1.1.1.37, 1.1.1.299
   L-Malate + Nicotinamide adenine dinucleotide <-> H+ + Nicotinamide adenine dinucleotide - reduced + Oxaloacetate  (cytosol)
   Genes: mdh

18. Citrate synthase, EC 2.3.3.16, 2.3.3.1, 2.3.3.3
   Acetyl-CoA + H2O + Oxaloacetate -> Citrate + Coenzyme A + H+  (cytosol)
   Genes: gltA

19. Aconitase (half-reaction A, Citrate hydro-lyase), EC 4.2.1.3
   Citrate <-> Cis-Aconitate + H2O  (cytosol)
   Genes: acnA-I or acnB

20. Aconitase (half-reaction B, Isocitrate hydro-lyase), EC 4.2.1.3
   Cis-Aconitate + H2O <-> Isocitrate  (cytosol)
   Genes: acnB or acnA-I

21. Isocitrate lyase, EC 4.1.3.1
   Isocitrate -> Glyoxylate + Succinate  (cytosol)
   Genes: aceA

22. Glutamine synthetase, EC 6.3.1.2
   ATP + L-Glutamate + Ammonium -> ADP + L-Glutamine + H+ + Phosphate  (cytosol)
   Genes: glnA

23. Hydroxypyruvate reductase (NADPH), EC 1.1.1.79, 1.1.1.81
   H+ + Hydroxypyruvate + Nicotinamide adenine dinucleotide phosphate - reduced -> (R)-Glycerate + Nicotinamide adenine dinucleotide phosphate  (cytosol)
   Genes: ttuD

24. Phosphoglycolate phosphatase, EC 3.1.3.18
   2-Phosphoglycolate + H2O -> Glycolate + Phosphate  (cytosol)
   Genes: PP_0416 or gph

25. Glutamine synthetase, EC 6.3.1.2
   ATP + L-Glutamate + Ammonium -> ADP + L-Glutamine + H+ + Phosphate  (cytosol)
   Genes: glnA

26. 3-ketoacyl-CoA thiolase, EC 2.3.1.9
   Acetoacetyl-CoA + Coenzyme A -> 2 Acetyl-CoA  (cytosol)
   Genes: pcaF-II or PP_2215

27. Acetyl-CoA C-acetyltransferase, EC 2.3.1.9
   2 Acetyl-CoA <-> Acetoacetyl-CoA + Coenzyme A  (cytosol)
   Genes: fadA or yqeF or bktB